Genistein (part 4 of 6)
Homo sapiens, Comparative Toxicogenomics Database, MeSH D019833

- [daidzein co-treated with daidzin co-treated with genistin co-treated with Genistein co-treated with glycitin co-treated with glycitein] results in increased expression of FHL2 mRNA (PMID 27424125)
- [Genistein co-treated with daidzein co-treated with glycitein] results in increased expression of FMN2 mRNA (PMID 16963248)
- 2-(2-amino-3-methoxyphenyl)-4H-1-benzopyran-4-one inhibits the reaction [Genistein results in increased expression of FOS mRNA] (PMID 15090535)
- AG 1879 inhibits the reaction [Genistein results in increased expression of FOS protein] (PMID 15090535)
- Cycloheximide inhibits the reaction [Genistein results in increased expression of FOS protein] (PMID 15090535)
- Genistein inhibits the reaction [Oxygen deficiency results in increased expression of FOS mRNA] (PMID 23452621)
- GPER1 protein affects the reaction [Genistein results in increased expression of FOS protein] (PMID 15090535)
- MAPK3 gene mutant form inhibits the reaction [Genistein results in increased expression of FOS protein] (PMID 15090535)
- MEN1 protein inhibits the reaction [Genistein results in increased expression of FOS mRNA] (PMID 15090535)
- Pertussis Toxin inhibits the reaction [Genistein results in increased expression of FOS protein] (PMID 15090535)
- RTKI cpd inhibits the reaction [Genistein results in increased expression of FOS protein] (PMID 15090535)
- FOXO3 protein promotes the reaction [Genistein inhibits the reaction [malondialdehyde-low density lipoprotein, human results in decreased expression of SOD2 mRNA]] (PMID 28688900)
- FOXO3 protein promotes the reaction [Genistein inhibits the reaction [malondialdehyde-low density lipoprotein, human results in decreased expression of SOD2 protein]] (PMID 28688900)
- Genistein inhibits the reaction [malondialdehyde-low density lipoprotein, human results in increased acetylation of and affects the localization of FOXO3 protein] (PMID 28688900)
- MIR34A mRNA inhibits the reaction [Genistein inhibits the reaction [malondialdehyde-low density lipoprotein, human results in increased acetylation of and affects the localization of FOXO3 protein]] (PMID 28688900)
- SIRT1 protein promotes the reaction [Genistein inhibits the reaction [malondialdehyde-low density lipoprotein, human results in increased acetylation of and affects the localization of FOXO3 protein]] (PMID 28688900)
- [daidzein co-treated with daidzin co-treated with genistin co-treated with Genistein co-treated with glycitin co-treated with glycitein] results in increased expression of GALNT15 mRNA (PMID 27424125)
- Genistein inhibits the reaction [Oxygen deficiency results in increased expression of GJA1 mRNA] (PMID 23452621)
- Strychnine promotes the reaction [Genistein results in decreased activity of GLRA1 protein] (PMID 20719748)
- [Dexamethasone co-treated with Genistein] results in increased expression of GMPR mRNA (PMID 25136773)
- [daidzein co-treated with daidzin co-treated with genistin co-treated with Genistein co-treated with glycitin co-treated with glycitein] affects the expression of GNG5 mRNA (PMID 27424125)
- Genistein binds to and results in increased activity of GPER1 protein (PMID 17088055)
- Genistein inhibits the reaction [bisphenol A results in decreased expression of GPER1 mRNA] (PMID 32963737)
- [Genistein co-treated with sulforaphane] results in decreased expression of HDAC2 mRNA (PMID 29899271)
- [Genistein co-treated with sulforaphane] results in decreased expression of HDAC3 mRNA (PMID 29899271)
- sulforaphane inhibits the reaction [Genistein results in increased expression of HDAC6 mRNA] (PMID 30684530)
- [daidzein co-treated with daidzin co-treated with genistin co-treated with Genistein co-treated with glycitin co-treated with glycitein] results in decreased expression of HIPK4 mRNA (PMID 27424125)
- [daidzein co-treated with daidzin co-treated with genistin co-treated with Genistein co-treated with glycitin co-treated with glycitein] results in increased expression of HMCN1 mRNA (PMID 27424125)
- Genistein inhibits the reaction [Cadmium Chloride results in increased expression of HMOX1 mRNA] (PMID 9722676)
- Genistein inhibits the reaction [Hemin results in increased expression of HMOX1 mRNA] (PMID 9722676)
- Genistein inhibits the reaction [Oxygen deficiency results in increased expression of HMOX1 mRNA] (PMID 23452621)
- Genistein inhibits the reaction [sodium arsenite results in increased expression of HMOX1 mRNA] (PMID 9722676)
- Genistein promotes the reaction [Cadmium Chloride results in increased expression of HMOX1 protein] (PMID 22659318)
- Genistein inhibits the reaction [Oxygen deficiency results in increased expression of IFNA1 mRNA] (PMID 23452621)
- Genistein inhibits the reaction [[Lipopolysaccharides co-treated with IFNG protein] results in increased expression of TNF mRNA] (PMID 15779068)
- Genistein inhibits the reaction [[Lipopolysaccharides co-treated with IFNG protein] results in increased expression of TNF protein] (PMID 15779068)
- Genistein inhibits the reaction [Oxygen deficiency results in increased expression of IFNG mRNA] (PMID 23452621)
- [Genistein co-treated with daidzein co-treated with glycitein] results in increased expression of IFRD2 mRNA (PMID 16963248)
- Genistein inhibits the reaction [bisphenol A results in increased expression of IGF1R mRNA] (PMID 23933164)
- Genistein inhibits the reaction [Estradiol results in increased expression of IGF1R mRNA] (PMID 23933164)
- [Calcitriol co-treated with Genistein] results in increased expression of IGFBP3 mRNA (PMID 15955619)
- Genistein inhibits the reaction [Oxygen deficiency results in increased expression of IKBKB mRNA] (PMID 23452621)
- Genistein inhibits the reaction [Oxygen deficiency results in increased expression of IL10 mRNA] (PMID 23452621)
- Genistein inhibits the reaction [Oxygen deficiency results in increased expression of IL12A mRNA] (PMID 23452621)
- Genistein inhibits the reaction [Oxygen deficiency results in increased expression of IL12B mRNA] (PMID 23452621)
- [daidzein co-treated with daidzin co-treated with genistin co-treated with Genistein co-treated with glycitin co-treated with glycitein] results in increased expression of IL6R mRNA (PMID 27424125)
- Genistein inhibits the reaction [Oxygen deficiency results in increased expression of IRAK1 mRNA] (PMID 23452621)
- Genistein inhibits the reaction [Oxygen deficiency results in increased expression of IRAK2 mRNA] (PMID 23452621)
- [Genistein co-treated with daidzein co-treated with glycitein] results in increased expression of IRF2BP1 mRNA (PMID 16963248)
- Genistein inhibits the reaction [bisphenol A results in increased phosphorylation of IRS1 protein] (PMID 23933164)
- Genistein inhibits the reaction [Estradiol results in increased phosphorylation of IRS1 protein] (PMID 23933164)
- [daidzein co-treated with daidzin co-treated with genistin co-treated with Genistein co-treated with glycitin co-treated with glycitein] affects the expression of ISG20L2 mRNA (PMID 27424125)
- Genistein inhibits the reaction [Oxygen deficiency results in increased expression of JUN mRNA] (PMID 23452621)
- [Genistein co-treated with daidzein co-treated with glycitein] results in increased expression of KCNG2 mRNA (PMID 16963248)
- [daidzein co-treated with daidzin co-treated with genistin co-treated with Genistein co-treated with glycitin co-treated with glycitein] results in increased expression of KDM5A mRNA (PMID 27424125)
- [daidzein co-treated with daidzin co-treated with genistin co-treated with Genistein co-treated with glycitin co-treated with glycitein] affects the expression of KITLG mRNA (PMID 27424125)
- [Genistein co-treated with sulforaphane] results in decreased expression of KLF4 mRNA (PMID 29899271)
- [daidzein co-treated with daidzin co-treated with genistin co-treated with Genistein co-treated with glycitin co-treated with glycitein] affects the expression of KNSTRN mRNA (PMID 27424125)
- [daidzein co-treated with daidzin co-treated with genistin co-treated with Genistein co-treated with glycitin co-treated with glycitein] affects the expression of LDLRAP1 mRNA (PMID 27424125)
- Fulvestrant inhibits the reaction [Genistein inhibits the reaction [Dexamethasone results in increased expression of LEFTY1 mRNA]] (PMID 25136773)
- Genistein inhibits the reaction [Dexamethasone results in increased expression of LEFTY1 mRNA] (PMID 25136773)
- Genistein inhibits the reaction [LEP protein results in increased chemical synthesis of Reactive Oxygen Species] (PMID 11342529)
- [Dexamethasone co-treated with Genistein] results in decreased expression of LIF mRNA (PMID 25136773)
- [daidzein co-treated with daidzin co-treated with genistin co-treated with Genistein co-treated with glycitin co-treated with glycitein] affects the expression of LMOD1 mRNA (PMID 27424125)
- [daidzein co-treated with daidzin co-treated with genistin co-treated with Genistein co-treated with glycitin co-treated with glycitein] results in decreased expression of LRG1 mRNA (PMID 27424125)
- [daidzein co-treated with daidzin co-treated with genistin co-treated with Genistein co-treated with glycitin co-treated with glycitein] affects the expression of LSR mRNA (PMID 27424125)
- Genistein inhibits the reaction [Oxygen deficiency results in increased expression of LTBR mRNA] (PMID 23452621)
- Genistein inhibits the reaction [Oxygen deficiency results in increased expression of MAP3K1 mRNA] (PMID 23452621)
- [1,2-bis(2-aminophenoxy)ethane N,N,N',N'-tetraacetic acid acetoxymethyl ester co-treated with Genistein] inhibits the reaction [Thapsigargin promotes the reaction [Homocysteine results in increased phosphorylation of MAPK1 protein]] (PMID 16251475)
- 2-(2-amino-3-methoxyphenyl)-4H-1-benzopyran-4-one inhibits the reaction [Genistein results in increased phosphorylation of MAPK1 protein] (PMID 19038232)
- 2-(4-morpholinyl)-8-phenyl-4H-1-benzopyran-4-one inhibits the reaction [Genistein results in increased phosphorylation of MAPK1 protein] (PMID 19038232)
- AG 1879 inhibits the reaction [Genistein results in increased phosphorylation of MAPK1 protein] (PMID 16840783)
- Genistein inhibits the reaction [Homocysteine results in increased phosphorylation of MAPK1 protein] (PMID 16251475)
- Genistein inhibits the reaction [Lipopolysaccharides affects the localization of and results in increased phosphorylation of MAPK1 protein] (PMID 10653605)
- Genistein inhibits the reaction [[sodium arsenite results in increased abundance of Arsenic] which results in increased phosphorylation of MAPK1 protein] (PMID 33396024)
- Genistein inhibits the reaction [Thapsigargin promotes the reaction [Homocysteine results in increased phosphorylation of MAPK1 protein]] (PMID 16251475)
- Genistein results in increased activity of and results in increased phosphorylation of MAPK1 protein (PMID 19427779)
- Genistein results in increased expression of and results in increased phosphorylation of MAPK1 protein (PMID 16149052)
- Genistein results in increased phosphorylation of and results in increased activity of MAPK1 protein (PMID 15090535)
- [Tretinoin co-treated with Genistein] results in increased phosphorylation of MAPK1 protein (PMID 16149052)
- U 0126 inhibits the reaction [Genistein results in increased activity of and results in increased phosphorylation of MAPK1 protein] (PMID 19427779)
- U 0126 inhibits the reaction [Genistein results in increased phosphorylation of MAPK1 protein] (PMID 19038232)
- [U 0126 results in decreased phosphorylation of [MAPK1 protein co-treated with MAPK3 protein]] which results in decreased susceptibility to Genistein (PMID 19427779)
- [1,2-bis(2-aminophenoxy)ethane N,N,N',N'-tetraacetic acid acetoxymethyl ester co-treated with Genistein] inhibits the reaction [Thapsigargin promotes the reaction [Homocysteine results in increased phosphorylation of MAPK3 protein]] (PMID 16251475)
- 2-(2-amino-3-methoxyphenyl)-4H-1-benzopyran-4-one inhibits the reaction [Genistein results in increased phosphorylation of MAPK3 protein] (PMID 19038232)
- 2-(4-morpholinyl)-8-phenyl-4H-1-benzopyran-4-one inhibits the reaction [Genistein results in increased phosphorylation of MAPK3 protein] (PMID 19038232)
- AG 1879 inhibits the reaction [Genistein results in increased phosphorylation of MAPK3 protein] (PMID 16840783)
- Genistein inhibits the reaction [Homocysteine results in increased phosphorylation of MAPK3 protein] (PMID 16251475)
- Genistein inhibits the reaction [[sodium arsenite results in increased abundance of Arsenic] which results in increased phosphorylation of MAPK3 protein] (PMID 33396024)
- Genistein inhibits the reaction [Thapsigargin promotes the reaction [Homocysteine results in increased phosphorylation of MAPK3 protein]] (PMID 16251475)
- Genistein results in increased activity of and results in increased phosphorylation of MAPK3 protein (PMID 19427779)
- Genistein results in increased expression of and results in increased phosphorylation of MAPK3 protein (PMID 16149052)
- Genistein results in increased phosphorylation of and results in increased activity of MAPK3 protein (PMID 15090535)
- [Tretinoin co-treated with Genistein] results in increased phosphorylation of MAPK3 protein (PMID 16149052)
- U 0126 inhibits the reaction [Genistein results in increased activity of and results in increased phosphorylation of MAPK3 protein] (PMID 19427779)
- U 0126 inhibits the reaction [Genistein results in increased phosphorylation of MAPK3 protein] (PMID 19038232)
- sulforaphane inhibits the reaction [Genistein results in increased activity of MBD2 protein] (PMID 30684530)
- Genistein inhibits the reaction [malondialdehyde-low density lipoprotein, human results in increased expression of MIR34A mRNA] (PMID 28688900)
- MIR34A mRNA inhibits the reaction [Genistein inhibits the reaction [malondialdehyde-low density lipoprotein, human results in decreased expression of SIRT1 protein]] (PMID 28688900)
- MIR34A mRNA results in decreased susceptibility to Genistein (PMID 28688900)
- Genistein inhibits the reaction [Chromium results in increased expression of MMP1 mRNA] (PMID 15878362)
- Genistein inhibits the reaction [Cobalt results in increased expression of MMP1 mRNA] (PMID 15878362)
- Genistein inhibits the reaction [Phosphorylcholine analog results in increased expression of MMP1 mRNA] (PMID 15878362)
- Genistein inhibits the reaction [bisphenol A results in increased expression of MMP2 protein] (PMID 26407941)
- Genistein inhibits the reaction [Estradiol results in increased expression of MMP2 protein] (PMID 26407941)
- Genistein inhibits the reaction [nonylphenol results in increased expression of MMP2 protein] (PMID 26407941)
- Genistein inhibits the reaction [Oxygen deficiency results in increased expression of MMP7 mRNA] (PMID 23452621)
- [daidzein co-treated with daidzin co-treated with genistin co-treated with Genistein co-treated with glycitin co-treated with glycitein] affects the expression of MRPL33 mRNA (PMID 27424125)
- [Dexamethasone co-treated with Genistein] results in increased expression of MSMB mRNA (PMID 25136773)
- Dexamethasone promotes the reaction [Genistein results in increased expression of MSMB mRNA] (PMID 25136773)
- [daidzein co-treated with daidzin co-treated with genistin co-treated with Genistein co-treated with glycitin co-treated with glycitein] results in decreased expression of MTMR11 mRNA (PMID 27424125)
- [Genistein co-treated with Arsenic Trioxide] results in decreased expression of MYC protein (PMID 21078540)
- Genistein inhibits the reaction [Oxygen deficiency results in increased expression of MYD88 mRNA] (PMID 23452621)
- [daidzein co-treated with daidzin co-treated with genistin co-treated with Genistein co-treated with glycitin co-treated with glycitein] results in increased expression of MYOF mRNA (PMID 27424125)
- [Genistein co-treated with Oxygen deficiency] results in decreased expression of NAIP protein (PMID 23452621)
- [Genistein binds to THRB protein] promotes the reaction [NCOA1 protein binds to THRB protein] (PMID 29688519)
- Genistein promotes the reaction [NCOA1 protein binds to THRB protein] (PMID 29688519)
- [Dexamethasone co-treated with Genistein] results in decreased expression of NEUROG1 mRNA (PMID 25136773)
- Genistein inhibits the reaction [Oxygen deficiency affects the localization of NFKB1 protein] (PMID 23452621)
- Genistein inhibits the reaction [Oxygen deficiency results in increased expression of NFKBIA mRNA] (PMID 23452621)
- Genistein inhibits the reaction [Oxygen deficiency results in increased phosphorylation of NFKBIA protein] (PMID 23452621)
- Genistein inhibits the reaction [pervanadate results in increased phosphorylation of NFKBIA protein] (PMID 22387535)
- Genistein inhibits the reaction [Oxygen deficiency results in increased expression of NLRP12 mRNA] (PMID 23452621)
- Genistein inhibits the reaction [Oxygen deficiency results in increased expression of NOD1 mRNA] (PMID 23452621)
- Genistein inhibits the reaction [Hydrogen Peroxide results in increased expression of NOS3 mRNA] (PMID 20021702)
- Genistein inhibits the reaction [Oxygen deficiency results in increased expression of NOS3 protein] (PMID 23452621)
- Genistein inhibits the reaction [Oxygen deficiency results in increased expression of NOS3 protein modified form] (PMID 23452621)
- Dexamethasone inhibits the reaction [Genistein results in increased expression of NPPC mRNA] (PMID 25136773)
- Genistein promotes the reaction [NR1H3 protein binds to SULT2A1 promoter] (PMID 23352501)
- NR1H3 protein affects the reaction [Genistein results in increased expression of SULT2A1 mRNA] (PMID 23352501)
- NR1H3 protein affects the reaction [Genistein results in increased expression of SULT2A1 protein] (PMID 23352501)
- Genistein inhibits the reaction [pregna-4,17-diene-3,16-dione results in decreased activity of NR1H4 protein] (PMID 25257666)
- Genistein binds to and results in increased activity of NR1I2 protein (PMID 16054614, 33049310)
- Genistein results in increased activity of and results in increased expression of NR1I2 protein (PMID 29933105)
- sulforaphane inhibits the reaction [Genistein results in increased activity of NR1I2 protein] (PMID 29933105)
- Genistein inhibits the reaction [Dexamethasone promotes the reaction [NR3C1 protein binds to TSC22D3 promoter]] (PMID 25136773)
- [daidzein co-treated with daidzin co-treated with genistin co-treated with Genistein co-treated with glycitin co-treated with glycitein] results in decreased expression of NR4A1 mRNA (PMID 27424125)
- [Genistein co-treated with daidzein co-treated with glycitein] results in increased expression of OLFML3 mRNA (PMID 16963248)
- [Fluorouracil co-treated with Genistein] results in increased cleavage of PARP1 protein (PMID 15896711)
- [Genistein co-treated with Arsenic Trioxide] results in increased cleavage of PARP1 protein (PMID 21078540)
- Genistein affects the reaction [[sodium arsenite results in increased abundance of Arsenic] which affects the expression of PCNA protein] (PMID 33396024)
- [Genistein co-treated with Lapatinib] affects the reaction [[sodium arsenite results in increased abundance of Arsenic] which affects the expression of PCNA protein] (PMID 33396024)
- Genistein inhibits the reaction [Chondroitin Sulfates promotes the reaction [PDGFB protein results in increased phosphorylation of and results in increased activity of PDGFRB protein]] (PMID 16945567)
- [Genistein co-treated with daidzein co-treated with glycitein] results in increased expression of PDLIM2 mRNA (PMID 16963248)
- Genistein promotes the reaction [Estradiol results in increased expression of PGR protein] (PMID 10376965)
- [Genistein co-treated with daidzein co-treated with glycitein] results in increased expression of PNN mRNA (PMID 16963248)
- [Genistein co-treated with daidzein co-treated with glycitein] results in decreased expression of POU4F2 mRNA (PMID 16963248)
- [Genistein co-treated with Capsaicin] results in increased activity of PRKAA1 protein (PMID 19723084)
- [daidzein co-treated with daidzin co-treated with genistin co-treated with Genistein co-treated with glycitin co-treated with glycitein] results in decreased expression of PRKACA mRNA (PMID 27424125)
- [daidzein co-treated with daidzin co-treated with genistin co-treated with Genistein co-treated with glycitin co-treated with glycitein] results in increased expression of PRPF40A mRNA (PMID 27424125)
- [daidzein co-treated with daidzin co-treated with genistin co-treated with Genistein co-treated with glycitin co-treated with glycitein] results in increased expression of PSPC1 mRNA (PMID 27424125)
- dorsomorphin inhibits the reaction [Genistein results in increased expression of PTEN protein] (PMID 20673057)
- PTEN protein results in increased susceptibility to Genistein (PMID 20673057)
- Capsaicin promotes the reaction [Genistein results in decreased expression of PTGS2 protein] (PMID 19723084)
- [Genistein co-treated with Arsenic Trioxide] results in decreased expression of PTGS2 protein (PMID 21078540)
- Genistein inhibits the reaction [Fluorouracil results in increased expression of PTGS2 protein] (PMID 15896711)
- [Genistein inhibits the reaction [Fluorouracil results in increased expression of PTGS2 protein]] which results in decreased abundance of Dinoprostone (PMID 15896711)
- Genistein inhibits the reaction [Tetradecanoylphorbol Acetate results in increased expression of PTGS2 mRNA] (PMID 16870006)
- Genistein inhibits the reaction [Tetradecanoylphorbol Acetate results in increased expression of PTGS2 protein] (PMID 16870006)
- Genistein inhibits the reaction [TGFA protein results in increased expression of PTGS2 mRNA] (PMID 10783318)
- [daidzein co-treated with daidzin co-treated with genistin co-treated with Genistein co-treated with glycitin co-treated with glycitein] affects the expression of PTH1R mRNA (PMID 27424125)
- Genistein inhibits the reaction [Nocodazole results in increased phosphorylation of QRICH1 protein] (PMID 17510977)
- [daidzein co-treated with daidzin co-treated with genistin co-treated with Genistein co-treated with glycitin co-treated with glycitein] affects the expression of RASSF5 mRNA (PMID 27424125)
- Genistein results in increased phosphorylation of and results in decreased activity of RB1 protein (PMID 17051425)
- Lycopene inhibits the reaction [Genistein results in increased phosphorylation of and results in decreased activity of RB1 protein] (PMID 17051425)
- Genistein inhibits the reaction [Oxygen deficiency results in increased expression of REL mRNA] (PMID 23452621)
- Genistein inhibits the reaction [Oxygen deficiency affects the localization of RELA protein] (PMID 23452621)
- Genistein inhibits the reaction [Oxygen deficiency results in increased expression of RELA mRNA] (PMID 23452621)
- Genistein promotes the reaction [Arsenic Trioxide results in decreased expression of RELA protein] (PMID 21078540)
- Genistein inhibits the reaction [Oxygen deficiency results in increased expression of RELB mRNA] (PMID 23452621)
- [daidzein co-treated with daidzin co-treated with genistin co-treated with Genistein co-treated with glycitin co-treated with glycitein] results in increased expression of RGS22 mRNA (PMID 27424125)
- Genistein inhibits the reaction [Oxygen deficiency results in increased expression of RIPK1 mRNA] (PMID 23452621)
- [daidzein co-treated with daidzin co-treated with genistin co-treated with Genistein co-treated with glycitin co-treated with glycitein] results in decreased expression of S1PR3 mRNA (PMID 27424125)
- Genistein inhibits the reaction [Oxygen deficiency results in increased expression of SELL mRNA] (PMID 23452621)
- [daidzein co-treated with daidzin co-treated with genistin co-treated with Genistein co-treated with glycitin co-treated with glycitein] affects the expression of SELPLG mRNA (PMID 27424125)
- Genistein inhibits the reaction [TNF protein results in increased secretion of SERPINE1 protein] (PMID 14534369)
- Genistein promotes the reaction [Troglitazone inhibits the reaction [TNF protein results in increased secretion of SERPINE1 protein]] (PMID 14534369)
- Genistein inhibits the reaction [8-Bromo Cyclic Adenosine Monophosphate results in increased expression of SGK1 mRNA] (PMID 21056929)
- [Genistein co-treated with daidzein co-treated with glycitein] results in decreased expression of SGPP1 mRNA (PMID 16963248)
- [daidzein co-treated with daidzin co-treated with genistin co-treated with Genistein co-treated with glycitin co-treated with glycitein] results in decreased expression of SIGLEC10 mRNA (PMID 27424125)
- Genistein inhibits the reaction [malondialdehyde-low density lipoprotein, human results in decreased expression of SIRT1 mRNA] (PMID 28688900)
- Genistein inhibits the reaction [malondialdehyde-low density lipoprotein, human results in decreased expression of SIRT1 protein] (PMID 28688900)
- SIRT1 protein results in increased susceptibility to Genistein (PMID 28688900)
- Genistein inhibits the reaction [bisphenol A results in increased expression of SKIL protein] (PMID 26407941)
- Genistein inhibits the reaction [Estradiol results in increased expression of SKIL protein] (PMID 26407941)
- Genistein inhibits the reaction [nonylphenol results in increased expression of SKIL protein] (PMID 26407941)
- [daidzein co-treated with daidzin co-treated with genistin co-treated with Genistein co-treated with glycitin co-treated with glycitein] affects the expression of SLC16A1 mRNA (PMID 27424125)
- Genistein inhibits the reaction [SLC16A2 protein results in increased uptake of Triiodothyronine] (PMID 28119167)
- SLC22A6 protein results in increased uptake of Genistein analog (PMID 21244849)
- Genistein inhibits the reaction [SLC23A2 protein results in increased uptake of Ascorbic Acid] (PMID 17092984)
- Genistein inhibits the reaction [SLC2A1 protein affects the transport of Glucose] (PMID 14642735)
- Genistein inhibits the reaction [bisphenol A results in decreased phosphorylation of SMAD3 protein] (PMID 26407941)
- Genistein inhibits the reaction [Estradiol results in decreased phosphorylation of SMAD3 protein] (PMID 26407941)
- Genistein inhibits the reaction [nonylphenol results in decreased phosphorylation of SMAD3 protein] (PMID 26407941)
- [Genistein co-treated with Lapatinib] inhibits the reaction [[sodium arsenite results in increased abundance of Arsenic] which results in increased expression of SNAI1 protein] (PMID 33396024)
- Genistein inhibits the reaction [[sodium arsenite results in increased abundance of Arsenic] which results in increased expression of SNAI1 mRNA] (PMID 33396024)
